S-adenosyl-L-methionine biosynthesis (MetaCyc pathway; reactions matched in BKMS-react)

1. ATP + L-methionine + H2O = phosphate + diphosphate + S-adenosyl-L-methionine
   enzyme: methionine adenosyltransferase (EC 2.5.1.6) [Homo sapiens MAT1A, MAT2A; Mus musculus Mat1a, Mat2a; Saccharomyces cerevisiae S288C SAM1, SAM2; Escherichia coli K-12 metK; Arabidopsis thaliana SAM1, SAM2, METK3, METK4; Bacillus subtilis subsp. subtilis str. 168 metK]
   note: possibly intermediate (triphosphate, see [CPD:C00536]); natural substrates
   ids: KEGG R00177; MetaCyc S-ADENMETSYN-RXN; SABIO-RK 96; BRENDA BR47590
Gene names in square brackets are Swiss-Prot proteins with that EC number.